A compound

## Reactions
this compound + Base <=> this compound + Base (R03852, EC 2.4.2.5)

Name of this compound: D-Ribosyl-base
KEGG compound C02142
Also called: D-Ribosyl-base1; D-Ribosyl-base2
